MIR454 (Homo sapiens): relations recorded in Comparative Toxicogenomics Database

MIR454 is affected by (-)-citrinin [PMID 30428381]; Arsenic [PMID 30457847]; biphenyl-4-amine [PMID 24857880]; formaldehyde [PMID 21147603]; hydrogen peroxide [PMID 26339600]; methamidophos [PMID 30602960]; ochratoxin A [PMID 30428381]; potassium bromate [PMID 30559759]; sodium arsenite [PMID 28972549]; thalidomide [PMID 34520751].